Pathway: gluconeogenesis
Organism: Heliobacterium modesticaldum (strain ATCC 51547 / Ice1)

Class: Carbohydrate biosynthesis

Member: Glucose-6-phosphate isomerase, gene pgi (Helmi_06520), UniProt B0TGL6, EC 5.3.1.9
  alpha-D-glucose 6-phosphate = beta-D-fructose 6-phosphate [RHEA:11816]
  Location: Cytoplasm
  Evidence for the pathway: by sequence model
